A biochemical reaction

Equation
(-)-threo-Iso(homo)3-citrate + NAD+ <=> 2-Oxosuberate + CO2 + NADH + H+

Compounds
- NAD+ (C00003, C21H28N7O14P2)
- NADH (C00004, C21H29N7O14P2)
- CO2 (C00011, CO2)
- H+ (C00080, H)
- 2-Oxosuberate (C16589, C8H12O5)
- (-)-threo-Iso(homo)3-citrate (C16600, C9H14O7)

Substrate-product pairs
- NAD+ / NADH (RC00001)
- 2-Oxosuberate / (-)-threo-Iso(homo)3-citrate (RC00114)

Pathways
- Methane metabolism (map00680)
- Metabolic pathways (map01100)
- Microbial metabolism in diverse environments (map01120)
- 2-Oxocarboxylic acid metabolism (map01210)
- Biosynthesis of cofactors (map01240)

Modules
- 2-Oxocarboxylic acid chain extension, 2-oxoglutarate => 2-oxoadipate => 2-oxopimelate => 2-oxosuberate (M00608)

The reaction described above: (-)-threo-iso(homo)3-citrate:NAD+ oxidoreductase (decarboxylating)
KEGG reaction R08215

Enzymes
- (EC 1.1.1.-)

Orthologs
- methanogen homoisocitrate dehydrogenase (aksF, K10978)

Cross-references
- RHEA: 68411

References
- Howell DM et al. Identification of enzymes homologous to isocitrate dehydrogenase that are involved in coenzyme B and leucine biosynthesis in methanoarchaea. J Bacteriol 182:5013-6 (2000) PMID:10940051
